# SO4705 regulon

Organism: Shewanella piezotolerans WP3
Source: RegPrecise 3
Regulator type: Transcription factor
Regulation mode: repressor
Size: 2 genes in 2 operons
Method: comparative genomics reconstruction; positions are relative to the first gene's start codon

Regulated operons:
- SO4705. Site: TTGTAGTCTAGTGTAAAAACCGCTACAA at -65 (score 5.7). Genes: SO4705 (swp_2678): transcriptional regulator, XRE family.
- SO4706. Site: TTGTAGCGGTTTTTACACTAGACTACAA at -120 (score 5.7). Genes: SO4706 (swp_2677): Malate synthase-related protein.

Regulator family: XRE
Regulator locus tag: swp_2678
Regulog: SO4705 - Shewanellaceae
